Enzyme class EC 6.7.1.-: Ligases > Forming nitrogen-nitrogen bonds > Forming diazo bonds

Members:

- EC 6.7.1.1: 3-amino-2-hydroxy-4-methoxybenzoate diazotase. 3-amino-2-hydroxy-4-methoxybenzoate + nitrite + ATP = cremeomycin + AMP + diphosphate + H2O
- EC 6.7.1.2: 3-aminoavenalumate diazotase. 3-aminoavenalumate + nitrite + ATP = 3-diazoavenalumate + AMP + diphosphate + H2O
